Pathway: phosphatidylethanolamine biosynthesis
Organism: Rickettsia peacockii (strain Rustic)

Class: Phospholipid metabolism

Sub-pathway: phosphatidylethanolamine from CDP-diacylglycerol
Step 2 of 2: Phosphatidylserine decarboxylase proenzyme, gene psd (RPR_01600), UniProt C4K0V0, EC 4.1.1.65
  a 1,2-diacyl-sn-glycero-3-phospho-L-serine + H(+) = a 1,2-diacyl-sn-glycero-3-phosphoethanolamine + CO2 [RHEA:20828]
  Cofactors: pyruvate
  Location: Cell membrane; Peripheral membrane protein
  Function: Catalyzes the formation of phosphatidylethanolamine (PtdEtn) from phosphatidylserine (PtdSer).
  Evidence for the pathway: by sequence model
